AT1G30925, phospholipase Cs (Arabidopsis thaliana)

Lipid-related gene in the LIPID MAPS Proteome Database (LMP011194). Gene ID 3766857. UniProt P0C2G3.

Synonyms: F17F8.41; F17F8_41
Alternate names: phospholipase Cs
Similarity: Contains 1 F-box domain. {ECO:0000305}.
Domains: F-box associated domain, type 3; F-box associated interaction domain; F-box domain; Phospholipase C, phosphatidylinositol-specific , X domain